Pathway: glycerophospholipid metabolism
Organism: Halorhodospira halophila (strain DSM 244 / SL1) (Ectothiorhodospira halophila (strain DSM 244 / SL1))

Class: Membrane lipid metabolism

Member: Glycerol-3-phosphate dehydrogenase [NAD(P)+], gene gpsA (Hhal_1214), UniProt A1WWC7, EC 1.1.1.94
  dihydroxyacetone phosphate + NADH + H(+) => sn-glycerol 3-phosphate + NAD(+) [RHEA:11092]
  dihydroxyacetone phosphate + NADPH + H(+) => sn-glycerol 3-phosphate + NADP(+) [RHEA:11096]
  Location: Cytoplasm
  Function: Catalyzes the reduction of the glycolytic intermediate dihydroxyacetone phosphate (DHAP) to sn-glycerol 3-phosphate (G3P), the key precursor for phospholipid synthesis.
  Evidence for the pathway: by sequence model
